EC 6.3.1.2: glutamine synthetase (BRENDA) (part 12 of 15)
Reaction: ATP + L-glutamate + NH3 = ADP + phosphate + L-glutamine

Protein in Gossypium hirsutum: GS (A8WCU3) (gene GhGS; allotetraploid, strains 7235 and TM-1, gene GhGS, isozymes GS1 and GS2) [Yajun 2008]
Natural substrates and products in Gossypium hirsutum: ATP + L-glutamate + NH3 -> ADP + phosphate + L-glutamine [Yajun 2008]; GS is involved in the assimilation of ammonia in the plant. GS catalyzes the ATP-dependent condensation of NH3 with glutamate to produce glutamine [Yajun 2008]
Cofactors in Gossypium hirsutum: ATP [Yajun 2008]
Metals and ions in Gossypium hirsutum: Mg2+ [Yajun 2008]
Specific activity in Gossypium hirsutum: activity and expression of GS during ovule and fiber development, overview [Yajun 2008]
Localisation in Gossypium hirsutum: chloroplast (isozyme GS2) [Yajun 2008]; cytosol (isozyme GS1, the enzyme is fiber associated) [Yajun 2008]
Source tissue in Gossypium hirsutum: fiber (association with) [Yajun 2008]; leaf [Yajun 2008]; ovum [Yajun 2008]; root [Yajun 2008]; stem [Yajun 2008]
Variants in Gossypium hirsutum: identification of single nucleotide polymorphisms of the genomic GhGS sequences in 7235 and TM-1 [Yajun 2008]
Subunits in Gossypium hirsutum: octamer [Yajun 2008]
pH optimum in Gossypium hirsutum: 8 (assay at) [Yajun 2008]
Temperature optimum in Gossypium hirsutum: 37 °C (assay at) [Yajun 2008]
Cloning in Gossypium hirsutum: gene GhGS, DNA and amino acid sequence determination and analysis, molecular mapping of the GhGS gene, tissue-specific expression analysis [Yajun 2008]
Names used in Gossypium hirsutum: Glutamine synthetase [Yajun 2008]

Protein in Sinorhizobium meliloti: 3 enzyme forms: GSI, GSII and GSIII [Kumar 1986, Shatters 1993]
Substrates and products in Sinorhizobium meliloti: ATP + L-Glu + NH4+ -> ADP + phosphate + L-Gln [Kumar 1986, Shatters 1993]; ATP + L-glutamate + hydroxylamine -> ADP + phosphate + gamma-glutamyl hydroxamate [Shatters 1993]
Inhibitors (-) in Sinorhizobium meliloti: L-methionine sulfoximine [Kumar 1986]; ADP (enzyme form GSIII) [Shatters 1993]; diphosphate (enzyme form GSIII) [Shatters 1993]; L-methionine sulfoximine (the concentration needed to inhibit GSIII is 50-100times higher than that needed to inhibit GSI or GSII) [Shatters 1993]
KM in Sinorhizobium meliloti: 5.3 mM for hydroxylamine (enzyme form GSIII) [Shatters 1993]; 13.3 mM for Glu (enzyme form GSIII) [Shatters 1993]; 33 mM for NH4+ (enzyme form GSIII) [Shatters 1993]
Subunits in Sinorhizobium meliloti: octamer (x * 46500 + x * 49000, SDS-PAGE) [Shatters 1993]
Molecular weight in Sinorhizobium meliloti: 46500 Da (x * 46500 + x * 49000, SDS-PAGE) [Shatters 1993]; 49000 Da (x * 46500 + x * 49000, SDS-PAGE) [Shatters 1993]; 355000 Da (gel filtration) [Shatters 1993]
pH optimum in Sinorhizobium meliloti: 6.8 (enzyme form GSIII) [Shatters 1993]
Temperature optimum in Sinorhizobium meliloti: 50 °C (enzyme form GSIII) [Shatters 1993]
Thermal stability in Sinorhizobium meliloti: 60 °C (15 min, 45.8% inactivation of enzyme form GSI, 61.2% inactivation of enzyme form GSII, 37.5% inactivation of enzyme form GSIII) [Kumar 1986]
Purification in Sinorhizobium meliloti: GSIII [Shatters 1993]

Protein in Halobacillus halophilus: glnA1 (Q0E5H8) (strain DSMZ 2266T) [Saum 2006]; glnA2 (Q0E5H7) (gene glnA2) [Saum 2008]
Natural substrates and products in Halobacillus halophilus: ATP + L-glutamate + NH3 -> ADP + phosphate + L-glutamine (isozyme GS2 is involved in osmoregulation of the cells and is part of the chloride regulon of Halobacillus halophilus, overview. At moderate salinities Halobacillus halophilus mainly accumulates glutamine and glutamate to adjust turgor, while it produces proline at high salinity. Halobacillus halophilus also shifts its osmolyte strategy at the transition from the exponential to the stationary phase where proline is exchanged by ectoine, regulation mechanism, overview) [Saum 2008]
Substrates and products in Halobacillus halophilus: ATP + L-Glu + NH4+ -> ADP + phosphate + L-Gln [Saum 2006]; ATP + L-glutamate + NH3 -> ADP + phosphate + L-glutamine [Saum 2008]
Cofactors in Halobacillus halophilus: ATP [Saum 2008]
Metals and ions in Halobacillus halophilus: Cl- (chloride stimulates the production of active enzyme by about 300%, in the absence of chloride in the assay buffer, glutamine synthetase activity is decreased by as much as 90%) [Saum 2006]; Cl- (Cl- dependence of glutamine synthetase activity) [Saum 2006]; Na+ (3 mM, highest activity) [Saum 2006]; Cl- (the enzyme's expression partially and activity strictly depends on chloride, strongly salinity-dependent expression of gene glnA2 with a maximal increase of transcripts of about 4fold at 1.5 M NaCl or higher compared to the value at 0.4 M NaCl, expression of glnA1 is not influenced by different salinities, optimal enzyme activity at 2.5 M NaCl or higher, chloride dependent regulatory network, overview) [Saum 2008]; Mg2+ [Saum 2008]
Inhibitors (-) in Halobacillus halophilus: NaNO3 (the specific activity of glutamine synthetase is reduced 66% in the presence of NaNO3) [Saum 2006]; sodium gluconate (the specific activity of glutamine synthetase is reduced 34% in the presence of sodium gluconate) [Saum 2006]
Specific activity in Halobacillus halophilus: 1.53 µmol/min/mg (in the presence of 3 mM NaCl) [Saum 2006]
Cloning in Halobacillus halophilus: gene glnA2, expression analysis [Saum 2008]
Names used in Halobacillus halophilus: GlnA2 [Saum 2006]; Glutamine synthetase [Saum 2006, Saum 2008]

Protein in Rhodospirillum rubrum: two enzyme forms: low-activity form and high-activity form, depending on the concentration of combined nitrogen in the medium before harvest [Hammarstrom 1991, Soliman 1989]; studied in [Zhang 2006]
Substrates and products in Rhodospirillum rubrum: ATP + L-Glu + NH4+ -> ADP + phosphate + L-Gln [Hammarstrom 1991, Soliman 1989, Zhang 2006]
Metals and ions in Rhodospirillum rubrum: Mn2+ (activity of the low-activity form is higher than that of the high-activity form in the Mn2+-dependent biosynthetic assay) [Hammarstrom 1991]
Inhibitors (-) in Rhodospirillum rubrum: Ala [Hammarstrom 1991]; AMP [Hammarstrom 1991]; CTP [Hammarstrom 1991]; Gly [Hammarstrom 1991]; His [Hammarstrom 1991]; UTP [Hammarstrom 1991]
Subunits in Rhodospirillum rubrum: decamer (10 * 52000, SDS-PAGE) [Soliman 1989]
Molecular weight in Rhodospirillum rubrum: 52000 Da (10 * 52000, SDS-PAGE) [Soliman 1989]; 500000-530000 Da (gel filtration, PAGE) [Soliman 1989]
pH optimum in Rhodospirillum rubrum: 7.2 (low activity and high activity enzyme form, Mn2+-activated) [Hammarstrom 1991]; 7.4 (low activity and high activity enzyme form, Mg2+-activated) [Hammarstrom 1991]
Names used in Rhodospirillum rubrum: Glutamine synthetase [Zhang 2006]

Protein in Columba sp.: studied in [Berlicki 2008]
Reaction and mechanism in Columba sp.: ATP + L-glutamate + NH3 = ADP + phosphate + L-glutamine (reaction mechanism) [Berlicki 2008]
Natural substrates and products in Columba sp.: ATP + L-glutamate + NH3 -> ADP + phosphate + L-glutamine [Berlicki 2008]
Substrates and products in Columba sp.: ATP + L-glutamate + NH3 -> ADP + phosphate + L-glutamine (a two-step reaction with phosphorylation of L-glutamate by ATP to give gamma-glutamyl phosphate followed by addition of ammonia and release of phosphate resulting in L-glutamine, phosphate and ADP) [Berlicki 2008]; structure-activity relationship, overview [Berlicki 2008]
Cofactors in Columba sp.: ATP [Berlicki 2008]
Metals and ions in Columba sp.: Mg2+ [Berlicki 2008]
Inhibitors (-) in Columba sp.: 2-amino-4-[ethyl(hydroxy)phosphoryl]butanoic acid [Berlicki 2008]; 2-amino-4-[hydroxy(phenyl)phosphoryl]butanoic acid (30% inhibition at 0.5 mM) [Berlicki 2008]; L-glutamyl gamma-phosphinic acid [Berlicki 2008]; structure-activity relationships and inhibitor design, overview [Berlicki 2008]; P-ethyl gamma-phosphinic L-glutamate [Berlicki 2008]
Ki in Columba sp.: 3 mM for L-glutamyl gamma-phosphinic acid [Berlicki 2008]
Source tissue in Columba sp.: liver [Berlicki 2008]
Subunits in Columba sp.: decamer [Berlicki 2008]
Names used in Columba sp.: Glutamine synthetase [Berlicki 2008]

Protein in Chlorella sorokiniana: oxygen-resistant mutant strain, isoforms GSI and GSII [Beudeker 1985]
Substrates and products in Chlorella sorokiniana: ATP + L-Glu + NH4+ -> ADP + phosphate + L-Gln [Beudeker 1985]
KM in Chlorella sorokiniana: 0.02-0.05 mM for NH4+ (isoforms GSI and GSII) [Beudeker 1985]; 0.3 mM for ATP (isoform GSI) [Beudeker 1985]
Specific activity in Chlorella sorokiniana: 18.5 µmol/min/mg [Beudeker 1985]
Subunits in Chlorella sorokiniana: octamer (8 * 43000, isoform GSII, SDS-PAGE) [Beudeker 1985]; octamer (8 * 47000, isoform GSI, SDS-PAGE) [Beudeker 1985]
Molecular weight in Chlorella sorokiniana: 43000 Da (8 * 43000, isoform GSII, SDS-PAGE) [Beudeker 1985]; 47000 Da (8 * 47000, isoform GSI, SDS-PAGE) [Beudeker 1985]; 360000 Da (isoform GSII, disc gel electrophoresis) [Beudeker 1985]; 398000 Da (isoform GSI, disc gel electrophoresis) [Beudeker 1985]
pH optimum in Chlorella sorokiniana: 7.4-8 (isoforms GSI and GSII) [Beudeker 1985]
Thermal stability in Chlorella sorokiniana: 40 °C (isoform GSI and GSII are stable for 1 h) [Beudeker 1985]
Storage in Chlorella sorokiniana: 4°C, 10% loss of activity of isoform GSII after 24 h, no loss of activity of isoform GSII [Beudeker 1985]
Purification in Chlorella sorokiniana: isoform GSI and GSII [Beudeker 1985]

Protein in Skeletonema costatum: isoform GS1 and GS2 [Robertson 1996]
Substrates and products in Skeletonema costatum: ATP + L-Glu + NH4+ -> ADP + phosphate + L-Gln [Robertson 1996]
Inhibitors (-) in Skeletonema costatum: Ala [Robertson 1996]; Gly [Robertson 1996]; L-methionine sulfoximine [Robertson 1996]; Phosphinothricin [Robertson 1996]; Ser [Robertson 1996]
KM in Skeletonema costatum: 0.5 mM for ATP [Robertson 1996]; 0.7 mM for NH4+ [Robertson 1996]; 5.7 mM for Glu [Robertson 1996]
Specific activity in Skeletonema costatum: 4.27 µmol/min/mg [Robertson 1996]
Subunits in Skeletonema costatum: hexamer (6 * 70000, SDS-PAGE) [Robertson 1996]
Molecular weight in Skeletonema costatum: 70000 Da (6 * 70000, SDS-PAGE) [Robertson 1996]; 400000 Da (isoform GS2, gel filtration) [Robertson 1996]
Stability in Skeletonema costatum: isoform GS1 is more labile than isoform GS2 in the early stages of purification [Robertson 1996]

Protein in Tuber borchii: GLN1 (Q86ZU6) (strain ATCC 95640) [Montanini 2003]
Natural substrates and products in Tuber borchii: ATP + glutamate + NH4+ -> ADP + phosphate + L-glutamine (central enzyme of nitrogen metabolism, involved in nitrogen assimilation pathway) [Montanini 2003]
Substrates and products in Tuber borchii: ATP + glutamate + NH4+ -> ADP + phosphate + L-glutamine [Montanini 2003]
Inhibitors (-) in Tuber borchii: L-glutamine [Montanini 2003]; L-methionine sulfoximine (50% inhibition at 47 mM) [Montanini 2003]; L-phosphinothricin (50% inhibition at 0.5 mM) [Montanini 2003]; Mg2+ [Montanini 2003]
KM in Tuber borchii: 0.17 mM for ATP (37°C, pH 7.5) [Montanini 2003]; 0.75 mM for NH4+ (37°C, pH 7.5) [Montanini 2003]
Source tissue in Tuber borchii: mycelium [Montanini 2003]
Molecular weight in Tuber borchii: 39700 Da (calculated from amino acid sequence) [Montanini 2003]; 42000 Da (purified recombinant protein containing a hexahistidine-tag) [Montanini 2003]; 340000 Da (gel filtration, minor peak at 175000 Da) [Montanini 2003]
Cloning in Tuber borchii: expressed in Escherichia coli BL21(DE3) [Montanini 2003]
Purification in Tuber borchii: recombinant protein [Montanini 2003]

Protein in Methanocaldococcus jannaschii: studied in [Neelon 2005]; glnA (Q60182) [Robinson 2001]
Substrates and products in Methanocaldococcus jannaschii: ATP + 3-aminopentanedioate + hydroxylamine -> ADP + phosphate + gamma-glutamylhydroxamate (the enzyme is more selective for L-glutamate (alpha-glutamate) than 3-aminopentanedioate (beta-glutamate) as a substrate) [Robinson 2001]; ATP + L-glutamate + hydroxylamine -> ADP + phosphate + gamma-L-glutamylhydroxamate (the enzyme is more selective for L-glutamate (alpha-glutamate) than for 3-aminopentanedioate (beta-glutamate) as a substrate) [Robinson 2001]
Metals and ions in Methanocaldococcus jannaschii: Mg2+ (assay in presence of 55 mM Mg2+) [Robinson 2001]
KM in Methanocaldococcus jannaschii: 58 mM for L-glutamate (pH 7.0, 60°C) [Robinson 2001]
pH optimum in Methanocaldococcus jannaschii: 7 (assay at) [Robinson 2001]
Temperature optimum in Methanocaldococcus jannaschii: 55 °C [Neelon 2005]; 60 °C (assay at) [Robinson 2001]
Temperature range in Methanocaldococcus jannaschii: 40-70 °C (about 50% of maximal activity at 40°C and at 70°C) [Neelon 2005]
Thermal stability in Methanocaldococcus jannaschii: 57 °C (midpoint temperature of pure enzyme, none of the small molecules tested significantly stabilizes the enzyme. Stabilization by Escherichia coli GroEL or ribosomal protein L2. Protein-protein interactions appear to be the dominant factor in stabilizing the archael enzyme at the growth temperature (85°C)) [Neelon 2005]
Cloning in Methanocaldococcus jannaschii: expression in Escherichia coli [Neelon 2005]; overexpression in Escherichia coli [Robinson 2001]
Purification in Methanocaldococcus jannaschii: recombinant enzyme [Neelon 2005]
Names used in Methanocaldococcus jannaschii: GlnA [Robinson 2001]

Protein in Nocardia asteroides: studied in [Palaniappan 1995]
Substrates and products in Nocardia asteroides: ATP + L-Glu + NH4+ -> ADP + phosphate + L-Gln [Palaniappan 1995]
Metals and ions in Nocardia asteroides: Mg2+ (divalent cation required, specificity for Mg2+ in the biosynthetic assay) [Palaniappan 1995]; Mn2+ (required for transferase activity) [Palaniappan 1995]
Inhibitors (-) in Nocardia asteroides: Ala [Palaniappan 1995]; Asp [Palaniappan 1995]; Gly [Palaniappan 1995]
KM in Nocardia asteroides: 0.2 mM for NH4+ (NH4+) [Palaniappan 1995]; 7.7 mM for Glu [Palaniappan 1995]
Subunits in Nocardia asteroides: dodecamer (12 * 59000, SDS-PAGE) [Palaniappan 1995]
Molecular weight in Nocardia asteroides: 59000 Da (12 * 59000, SDS-PAGE) [Palaniappan 1995]; 720000 Da (gel filtration) [Palaniappan 1995]
pH optimum in Nocardia asteroides: 7.2 [Palaniappan 1995]
Temperature optimum in Nocardia asteroides: 50 °C [Palaniappan 1995]

Protein in Sphagnum fallax: two isoforms [Kahl 1998]
Natural substrates and products in Sphagnum fallax: ATP + glutamate + NH4+ -> ADP + phosphate + L-glutamine (central enzyme of nitrogen metabolism) [Kahl 1998]
Substrates and products in Sphagnum fallax: ATP + glutamate + NH4+ -> ADP + phosphate + L-glutamine [Kahl 1998]
KM in Sphagnum fallax: 0.4 mM for NH4+ (chloroplast enzyme) [Kahl 1998]; 3 mM for ATP (chloroplast enzyme) [Kahl 1998]; 22 mM for L-glutamate (chloroplast enzyme) [Kahl 1998]
Localisation in Sphagnum fallax: chloroplast (isoform 2, reversibly associated to thylakoid membrane, activity not influenced when enzyme is detached from membrane) [Kahl 1998]; cytosol (isoform 1) [Kahl 1998]
Subunits in Sphagnum fallax: octamer (alpha, beta, 4 * 58000 + 4 * 65000, native mass by gel filtration, subunit mass by SDS-PAGE) [Kahl 1998]
Molecular weight in Sphagnum fallax: 58000 Da (alpha, beta, 4 * 58000 + 4 * 65000, native mass by gel filtration, subunit mass by SDS-PAGE) [Kahl 1998]; 65000 Da (alpha, beta, 4 * 58000 + 4 * 65000, native mass by gel filtration, subunit mass by SDS-PAGE) [Kahl 1998]; 492000 Da (gel filtration) [Kahl 1998]
pH optimum in Sphagnum fallax: 7.8 [Kahl 1998]
pH range in Sphagnum fallax: 7.5-8 [Kahl 1998]

Protein in Chlorella sp.: studied in [Berlicki 2008]
Reaction and mechanism in Chlorella sp.: ATP + L-glutamate + NH3 = ADP + phosphate + L-glutamine (reaction mechanism) [Berlicki 2008]
Natural substrates and products in Chlorella sp.: ATP + L-glutamate + NH3 -> ADP + phosphate + L-glutamine [Berlicki 2008]
Substrates and products in Chlorella sp.: ATP + L-glutamate + NH3 -> ADP + phosphate + L-glutamine (a two-step reaction with phosphorylation of L-glutamate by ATP to give gamma-glutamyl phosphate followed by addition of ammonia and release of phosphate resulting in L-glutamine, phosphate and ADP) [Berlicki 2008]; structure-activity relationship, overview [Berlicki 2008]
Cofactors in Chlorella sp.: ATP [Berlicki 2008]
Metals and ions in Chlorella sp.: Mg2+ [Berlicki 2008]
Inhibitors (-) in Chlorella sp.: 2-amino-4-hydroxyglutaric acid [Berlicki 2008]; 4-fluoroglutamic acid [Berlicki 2008]; structure-activity relationships and inhibitor design, overview [Berlicki 2008]
Ki in Chlorella sp.: 0.62 mM for 4-fluoroglutamic acid [Berlicki 2008]; 1.42 mM for 2-amino-4-hydroxyglutaric acid [Berlicki 2008]
Subunits in Chlorella sp.: decamer [Berlicki 2008]
Names used in Chlorella sp.: Glutamine synthetase [Berlicki 2008]

Protein in Pinus pinaster: P81107 (isozymes GS1a and GS1b) [Rueda-Lopez 2008]
Natural substrates and products in Pinus pinaster: ATP + L-glutamate + NH3 -> ADP + phosphate + L-glutamine (the enzyme is involved in regulation of ammonium assimilation requirements during tree development, regulatory mechanism for the transcriptional control of the spatial distribution of cytosolic GS isoforms in pine, overview) [Rueda-Lopez 2008]; PpDof5 has an antagonistic regulatory function in the expression of GS1a and GS1b promoters in pine protoplasts transfected with the transcription factor under control of CaMV 35S promoter, overview [Rueda-Lopez 2008]
Substrates and products in Pinus pinaster: ATP + L-glutamate + NH3 -> ADP + phosphate + L-glutamine [Rueda-Lopez 2008]
Cofactors in Pinus pinaster: ATP [Rueda-Lopez 2008]
Metals and ions in Pinus pinaster: Mg2+ [Rueda-Lopez 2008]
Activators (+) in Pinus pinaster: transcription factor PpDof5 activates transcription of isozymes GS1a and GS1b, it is involved in enzyme expression regulation in the whole plant and during thr whole development and ia expressed itself with low levels of gene expression in green tissues and much higher levels in roots and lignified shoots, high levels in germinating seedlings, overview [Rueda-Lopez 2008]
Localisation in Pinus pinaster: cytosol [Rueda-Lopez 2008]
Source tissue in Pinus pinaster: leaf [Rueda-Lopez 2008]; expression patterns and regulatory model of GS1 gene expression in pine [Rueda-Lopez 2008]; root [Rueda-Lopez 2008]; seedling (germinating) [Rueda-Lopez 2008]; shoot [Rueda-Lopez 2008]
Names used in Pinus pinaster: Glutamine synthetase [Rueda-Lopez 2008]

Protein in Corynebacterium glutamicum: gene glnA1 or cg2429 encoding a GSI-beta-subtype enzyme GlnA1 as the functional enzyme form in the organism, gene glnA2 encodes a GSI-alpha-subtype [Harper 2008]
Natural substrates and products in Corynebacterium glutamicum: ATP + L-glutamate + NH3 -> ADP + phosphate + L-glutamine (the enzyme is involved in the regulation of nitrogen metabolism and nitrogen fixation via the incorporation of ammonia the glutamine synthetase/glutamate synthase, GS/GOGAT, pathway, overview) [Harper 2008]
Substrates and products in Corynebacterium glutamicum: ATP + L-glutamate + NH3 -> ADP + phosphate + L-glutamine (GlnA1 is essential for survival in vitro, while GlnA2 is probably not) [Harper 2008]
Cofactors in Corynebacterium glutamicum: ATP [Harper 2008]
Metals and ions in Corynebacterium glutamicum: Mg2+ [Harper 2008]
Activators (+) in Corynebacterium glutamicum: the level of glnA1 transcription is upregulated under nitrogen limitation conditions [Harper 2008]
Inhibitors (-) in Corynebacterium glutamicum: a single transcriptional repressor AmtR from the TetR family is involved in enzyme regulation, AmtB is encoded by amtB clustered together with glnK in an operon, glnK encodes for a PII signaling protein which are small trimeric proteins that are able to bind 2-oxoglutarate and play a pivotal role in the regulation of nitrogen metabolism by way of controlling the activity of signal transduction components and key metabolic enzymes. GlnK is not uridylylated but rather adenylylated/de-adenylylated by GlnD [Harper 2008]; nitrogen (the activity of GlnA1 is downregulated under conditions of nitrogen excess, through covalent binding of an AMP-moiety to a conserved Tyr405 residue by GlnE, an adenylyltransferase) [Harper 2008]
Post-translational modification in Corynebacterium glutamicum: GlnA1 is subject to posttranslational modification, while GlnA2 is not [Harper 2008]
Application in Corynebacterium glutamicum: synthesis (the organism is used for industrial production of L-glutamine) [Harper 2008]
Names used in Corynebacterium glutamicum: Glutamine synthetase [Harper 2008]; GS type-1 [Harper 2008]; GSI [Harper 2008]

Protein in Gracilariopsis lemaneiformis: studied in [Liu 2018]
Natural substrates and products in Gracilariopsis lemaneiformis: ATP + L-glutamate + NH3 -> ADP + phosphate + L-glutamine [Liu 2018]
Cofactors in Gracilariopsis lemaneiformis: ATP [Liu 2018]
Metals and ions in Gracilariopsis lemaneiformis: Mg2+ (required) [Liu 2018]
Function in Gracilariopsis lemaneiformis: evolution (Unigene0016999 and Unigene0017002 belong to isozyme GSI, while Unigene0015608, Unigene0022741, and Unigene0002184 belong to isozyme GSII, and Unigene0002194 belongs to isozyme GSIII, sequence comparisons and phylogenetic tree, overview) [Liu 2018]
Subunits in Gracilariopsis lemaneiformis: x * 46691, Unigene0016999, sequence calculation, x * 55408, Unigene0017002, sequence calculation, x * 38300, Unigene0015608, sequence calculation, x * 38750, Unigene0022741, sequence calculation, x * 43909, Unigene0002184, sequence calculation, x * 83726, Unigene0002194, sequence calculation [Liu 2018]
pI in Gracilariopsis lemaneiformis: 5.01 (Unigene0015608, sequence calculation) [Liu 2018]; 5.42 (Unigene0022741, sequence calculation) [Liu 2018]; 5.57 (Unigene0002184, sequence calculation) [Liu 2018]; 6.18 (Unigene0002194, sequence calculation) [Liu 2018]; 6.81 (Unigene0017002, sequence calculation) [Liu 2018]; 6.91 (Unigene0016999, sequence calculation) [Liu 2018]
Cloning in Gracilariopsis lemaneiformis: six genes encoding GS-protein are identified from the transcriptome data of Gracilaria lemaneiformis genome: Unigene0016999, Unigene0017002, Unigene0015608, Unigene0022741, Unigene0002184, and Unigene0002194, sequence comparisons and phylogenetic tree, prediction of characteristic motifs of the identified genes, overview [Liu 2018]

Protein in Paracoccus denitrificans: studied in [Kremeckova 1992]
Substrates and products in Paracoccus denitrificans: ATP + L-Glu + NH4+ -> ADP + phosphate + L-Gln [Kremeckova 1992]; Gln + hydroxylamine + ADP -> gamma-Glutamylhydroxamate + NH4+ + ? [Kremeckova 1992]
KM in Paracoccus denitrificans: Km for Gln and Glu increases after adenylylation [Kremeckova 1992]; 0.03 mM for NH4+ [Kremeckova 1992]; 0.17 mM for ATP [Kremeckova 1992]; 1 mM for Glu [Kremeckova 1992]; 2.1 mM for L-Glu (Gln, transferase reaction) [Kremeckova 1992]; 2.4 mM for hydroxylamine [Kremeckova 1992]
Subunits in Paracoccus denitrificans: dodecamer (12 * 50100, SDS-PAGE) [Kremeckova 1992]
Molecular weight in Paracoccus denitrificans: 50100 Da (12 * 50100, SDS-PAGE) [Kremeckova 1992]; 570000 Da (gel filtration) [Kremeckova 1992]

Protein in Nicotiana plumbaginifolia: studied in [Forlani 2000]
Natural substrates and products in Nicotiana plumbaginifolia: ATP + glutamate + NH4+ -> ADP + phosphate + L-glutamine (central enzyme of nitrogen metabolism, ammonia assimilation) [Forlani 2000]
Substrates and products in Nicotiana plumbaginifolia: ATP + glutamate + NH4+ -> ADP + phosphate + L-glutamine [Forlani 2000]
KM in Nicotiana plumbaginifolia: 0.028 mM for NH4+ (pH 7.4, 35°C) [Forlani 2000]; 0.79 mM for ATP (pH 7.4, 35°C) [Forlani 2000]; 5.71 mM for glutamate (pH 7.4, 35°C) [Forlani 2000]
Localisation in Nicotiana plumbaginifolia: cytosol [Forlani 2000]
Source tissue in Nicotiana plumbaginifolia: cell culture (leaf protoplast derived suspension culture) [Forlani 2000]
Subunits in Nicotiana plumbaginifolia: octamer (8 * 37400, subunit mass by SDS-PAGE, native mass by native PAGE) [Forlani 2000]
Molecular weight in Nicotiana plumbaginifolia: 37400 Da (SDS-PAGE) [Forlani 2000]; 305000 Da (native PAGE) [Forlani 2000]
pH optimum in Nicotiana plumbaginifolia: 7.3 [Forlani 2000]

Protein in Mycobacterium tuberculosis variant bovis: studied in [Mehta 2004, Chandra 2010]; glnA1 (P0A591), glnA2 (P64246) (glnA1 (P0A591): gene glnA1; glnA2 (P64246): gene glnA) [Hotter 2008]
Natural substrates and products in Mycobacterium tuberculosis variant bovis: ATP + L-glutamate + NH3 -> ADP + phosphate + L-glutamine [Hotter 2008]
Cofactors in Mycobacterium tuberculosis variant bovis: ATP [Hotter 2008]
Metals and ions in Mycobacterium tuberculosis variant bovis: Mg2+ [Hotter 2008]
Function in Mycobacterium tuberculosis variant bovis: physiological function study on glnA-1 mutant that produces reduced levels of glutamine synthetase. The mutant is able to grow in enriched 7H9 medium without glutamine supplementation.The glnA-1 strain contains no detectable poly-alpha-L-glutamine in the cell walls and shows marked sensitivity to different chemical and physical stresses such as lysozyme, SDS and sonication. The sensitivity of the mutant to antitubercular drugs, rifampicin and D-cycloserine, is also increased. The glnA-1 strain infects THP-1 cells with reduced efficiency and is also attenuated for growth in macrophages. A Mycobacterium smegmatis strain containing the Mycobacterium bovis glnA-1 gene survives longer in THP-1 cells than the wild-type strain and also produces cell wall-associated poly-alpha-L-glutamine. The mutant is not able to replicate in the organs of BALB/c mice and is cleared within 4-6 weeks of infection. Disruption of the glnA-1 gene adversely affects biofilm formation on polystyrene surfaces [Chandra 2010]
Post-translational modification in Mycobacterium tuberculosis variant bovis: adenylylation (regulation via adenylation, the enzyme is substrate for Escherichia coli adenylyl transferase, adenylylation state of Mycobacterium bovis enzyme is higher than with the enzyme of pathogenic Mycobacterium tuberculosis) [Mehta 2004]
Variants in Mycobacterium tuberculosis variant bovis: a glnA2 mutant provides protection against infection with virulent Mycobacterium bovis [Hotter 2008]
Cloning in Mycobacterium tuberculosis variant bovis: gene glnA1, genetic organization of glnA1 and glnE, RT-PCR expression analysis, overview [Hotter 2008]; gene glnA2, DNA and amino acid sequence determination and analysis of glnA2, genetic organization of glnA2 and glnE, chromosomal structure of the glnA2/glnE locus, RT-PCR expression analysis, overview [Hotter 2008]
Application in Mycobacterium tuberculosis variant bovis: medicine (glutamine synthetase is a target for disruption in the development of vaccines against both bovine and human tuberculosis. Glutamine synthetase is also a potential target for tuberculosis chemotherapy) [Hotter 2008]
Names used in Mycobacterium tuberculosis variant bovis: glnA-1 [Chandra 2010]

References:
[Kumar 1986] Kumar, P.S.; Rao, S.L.N. Identification and characterization of three forms of glutamine synthetase unique to Rhizobia (1986), Curr. Microbiol., 14, 113-116.
[Beudeker 1985] Beudeker, R.F.; Tabita, F.R. Characterization and glutamine synthetase isoforms from Chlorella (1985), Plant Physiol., 77, 791-794.
[Robertson 1996] Robertson, D.L.; Alberte, R.S. Isolation and characterization of glutamine synthetase from the marine diatom Skeletonema costatum (1996), Plant Physiol., 111, 1169-1175.
[Shatters 1993] Shatters, R.G.; Liu, Y.; Kahn, M.L. Isolation and characterization of a novel glutamine synthetase from Rhizobium meliloti (1993), J. Biol. Chem., 268, 469-475.
[Kremeckova 1992] Kremeckova, H.; Svrcula, B.; Mikes, V. Purification and some properties of glutamate dehydrogenase and glutamine synthetase from Paracoccus denitrificans (1992), J. Gen. Microbiol., 138, 1587-1691.
[Hammarstrom 1991] Hammarstrom, A.; Soliman, A.; Nordlund, S. Low- and high-activity forms of glutamine synthetase from Rhodospirillum rubrum: sensitivity to feed-back effectors and activation of the low-activity form (1991), Biochim. Biophys. Acta, 1080, 259-263.
[Soliman 1989] Soliman, A.; Nordlund, S. Purification and partial characterization of glutamine synthetase from the photosynthetic bacterium Rhodospirillum rubrum (1989), Biochim. Biophys. Acta, 994, 138-141.
[Palaniappan 1995] Palaniappan, C.; Gunasekaran, M. Purification and properties of glutamine synthetase from Nocardia asteroides (1995), Curr. Microbiol., 31, 193-198.
[Montanini 2003] Montanini, B.; Betti, M.; Marquez, A.J.; Balestrini, R.; Bonfante, P.; Ottonello, S. Distinctive properties and expression profiles of glutamine synthetase from a plant symbiotic fungus (2003), Biochem. J., 373, 357-368.
[Kahl 1998] Kahl, S.; Von Berswordt-Wallrabe, P.; Heeschen, V.; Schmidt, H.; Rudolph, H. Plastidic L-glutamine synthetase. A membrane-bound enzyme in Sphagnum fallax (1998), J. Plant Physiol., 153, 270-275.
[Forlani 2000] Forlani, G. Purification and properties of a cytosolic glutamine synthetase expressed in Nicotiana plumbaginifolia cultured cells (2000), Plant Physiol. Biochem., 38, 201-207.
[Neelon 2005] Neelon, K.; Schreier, H.J.; Meekins, H.; Robinson, P.M.; Roberts, M.F. Compatible solute effects on thermostability of glutamine synthetase and aspartate transcarbamoylase from Methanococcus jannaschii (2005), Biochim. Biophys. Acta, 1753, 164-173.
[Mehta 2004] Mehta, R.; Pearson, J.T.; Mahajan, S.; Nath, A.; Hickey, M.J.; Sherman, D.R.; Atkins, W.M. Adenylylation and catalytic properties of Mycobacterium tuberculosis glutamine synthetase expressed in Escherichia coli versus Mycobacteria (2004), J. Biol. Chem., 279, 22477-22482.
[Saum 2006] Saum, S.H.; Sydow, J.F.; Palm, P.; Pfeiffer, F.; Oesterhelt, D.; Mueller, V. Biochemical and molecular characterization of the biosynthesis of glutamine and glutamate, two major compatible solutes in the moderately halophilic bacterium Halobacillus halophilus (2006), J. Bacteriol., 188, 6808-6815.
[Zhang 2006] Zhang, Y.; Pohlmann, E.L.; Conrad, M.C.; Roberts, G.P. The poor growth of Rhodospirillum rubrum mutants lacking PII proteins is due to an excess of glutamine synthetase activity (2006), Mol. Microbiol., 61, 497-510.
[Harper 2008] Harper, C.; Hayward, D.; Wiid, I.; van Helden, P. Regulation of nitrogen metabolism in Mycobacterium tuberculosis: a comparison with mechanisms in Corynebacterium glutamicum and Streptomyces coelicolor (2008), IUBMB Life, 60, 643-650.
[Berlicki 2008] Berlicki, L. Inhibitors of glutamine synthetase and their potential application in medicine (2008), Mini Rev. Med. Chem., 8, 869-878.
[Rueda-Lopez 2008] Rueda-Lopez, M.; Crespillo, R.; Canovas, F.M.; Avila, C. Differential regulation of two glutamine synthetase genes by a single Dof transcription factor (2008), Plant J., 56, 73-85.
[Yajun 2008] Yajun, H.; Wangzhen, G.; Xinlian, S.; Tianzhen, Z. Molecular cloning and characterization of a cytosolic glutamine synthetase gene, a fiber strength-associated gene in cotton (2008), Planta, 228, 473-483.
[Saum 2008] Saum, S.H.; Mueller, V. Regulation of osmoadaptation in the moderate halophile Halobacillus halophilus: chloride, glutamate and switching osmolyte strategies (2008), Saline Syst., 4, 4.
[Hotter 2008] Hotter, G.S.; Mouat, P.; Collins, D.M. Independent transcription of glutamine synthetase (glnA2) and glutamine synthetase adenylyltransferase (glnE) in Mycobacterium bovis and Mycobacterium tuberculosis (2008), Tuberculosis, 88, 382-389.
[Chandra 2010] Chandra, H.; Basir, S.F.; Gupta, M.; Banerjee, N. Glutamine synthetase encoded by glnA-1 is necessary for cell wall resistance and pathogenicity of Mycobacterium bovis (2010), Microbiology, 156, 3669-3677.
[Robinson 2001] Robinson, P.; Neelon, K.; Schreier, H.J.; Roberts, M.F. beta-Glutamate as a substrate for glutamine synthetase (2001), Appl. Environ. Microbiol., 67, 4458-4463.
[Liu 2018] Liu, X.; Zhang, Q.; Huan, Z.; Zhong, M.; Chen, W.; Du, H. Identification and characterization of glutamine synthetase isozymes in Gracilaria lemaneiformis (2018), Aquat. Bot., 146, 23-30 .